MNXR134010: lysozyme

Reaction: N-Acetyl-beta-chitotetraoside (MNXM168443) + 4-nitrophenol (MNXM526) = p-Nitrophenyl-N-acetyl-beta-chitotetraoside (MNXM168800) + H2O (WATER)
Not balanced or not checked.
Compounds:
- N-Acetyl-beta-chitotetraoside (MNXM168443; sabiorkM:24634)
- 4-nitrophenol (MNXM526; chebi:57917), C6H4NO3, charge -1, SMILES O=[N+]([O-])C1=CC=C([O-])C=C1
- p-Nitrophenyl-N-acetyl-beta-chitotetraoside (MNXM168800; sabiorkM:24609)
- H2O (WATER; mnx:WATER), H2O, charge 0, SMILES [H]O[H]
EC numbers: 3.2.1.17 (lysozyme)

The same reaction in each source database:
- SABIO-RK 9799: H2O + p-Nitrophenyl-N-acetyl-beta-chitotetraoside = p-Nitrophenol + N-Acetyl-beta-chitotetraoside
